Reaction: UDP (MNXM1102128) + beta-D-glucosylpoly (ribotol phosphate) (MNXM491954) = UDP-alpha-D-glucose (MNXM1364019) + (Ribitol phosphate)n (MNXM740142)
Not balanced or not checked.
Compounds:
- UDP (MNXM1102128; chebi:58223), C9H11N2O12P2, charge -3, SMILES O=C1C=CN([C@@H]2O[C@H](COP(=O)([O-])OP(=O)([O-])[O-])[C@@H](O)[C@H]2O)C(=O)N1
- beta-D-glucosylpoly (ribotol phosphate) (MNXM491954; seedM:cpd25083), C21H41O29P3*, charge -3, SMILES [*]OP(=O)([O-])OCC(O)C(O)C(O)C(O)OP(=O)([O-])OCC(OC1O[C@H](CO)[C@@H](O)[C@H](O)[C@H]1O)C(O)C(O)C(O)OP(=O)([O-])OCC(O)C(O)C(O)CO
- UDP-alpha-D-glucose (MNXM1364019; chebi:58885), C15H22N2O17P2, charge -2, SMILES O=C1C=CN([C@@H]2O[C@H](COP(=O)([O-])OP(=O)([O-])O[C@H]3O[C@H](CO)[C@@H](O)[C@H](O)[C@H]3O)[C@@H](O)[C@H]2O)C(=O)N1
- (Ribitol phosphate)n (MNXM740142; seedM:cpd11720)

The same reaction in each source database:
- ModelSEED: (Ribitol phosphate)n + UDP-GLUCOSE = UDP + H+ + beta-D-glucosylpoly (ribotol phosphate)

Names: poly(ribitol-phosphate) beta-glucosyltransferase; 2.4.1.53-RXN.c; UDP glucose-poly(ribitol-phosphate) beta-glucosyltransferase; UDP-D-glucose polyribitol phosphate glucosyl transferase; UDP-D-glucose:polyribitol phosphate glucosyl transferase; UDP-glucose:poly(ribitol-phosphate) beta-D-glucosyltransferase; uridine diphosphoglucose-poly(ribitol-phosphate) beta-glucosyltransferase
EC numbers: 2.4.1.53 (poly(ribitol-phosphate) beta-glucosyltransferase)
Source identifiers: ModelSEED rxn17605
MetaNetX MNXR174142
